Equation: a long-chain alcohol wax ester + H2O = a long chain fatty alcohol + a long-chain fatty acid + H(+)
Left side:
- a long-chain alcohol wax ester [long-chain alcohol wax ester]: CHEBI:235323; formula CO2R2, charge 0; SMILES *OC(*)=O
- H2O [water]: CHEBI:15377; formula H2O, charge 0; SMILES O
Right side:
- a long chain fatty alcohol [long-chain fatty alcohol]: CHEBI:17135; formula HOR, charge 0; SMILES *O
- a long-chain fatty acid [long-chain fatty acid anion]: CHEBI:57560; formula CO2R, charge -1; SMILES *C(=O)[O-]
- H(+) [hydron]: CHEBI:15378; formula H, charge 1; SMILES [H+]
Reaction SMILES (left to right): *OC(*)=O.[H]O[H]>>*O.*C(=O)[O-].[H+]
Status: approved, chemically balanced.
Specific form of: a fatty acid ester + H2O = an aliphatic alcohol + a fatty acid + H(+) (RHEA:59388)

Literature: PMID:16660288

Enzyme classification: EC 3.1.1.50, wax-ester hydrolase
Gene Ontology function: GO:0050398 wax-ester hydrolase activity
Cross-references: MetaCyc WAX-ESTER-HYDROLASE-RXN; KEGG R02042
Rhea entry RHEA:13577.
